Fatty acid metabolism        (tetradecanoic acid; c14:0) in Acinetobacter baumannii AYE
Subsystem of iCN718, a genome-scale metabolic model of Acinetobacter baumannii AYE. It holds 1 reaction and 24 genes.

reaction | equation | compartment | EC | gene rule | PMID
TETDECACID | ATP C10H12N5O13P3 + 7 CoA + 6 FAD + 6 NAD+ + Tetradecanoic acid => 7 Acetyl-CoA + AMP C10H12N5O7P + 6 FADH2 + 6 NADH + Diphosphate | cytosol | - | (ABAYE_RS13165 or ABAYE_RS18250) and ABAYE_RS06170 and (ABAYE_RS02695 or ABAYE_RS06455 or ABAYE_RS13170) and (ABAYE_RS07455 or ABAYE_RS12385 or ABAYE_RS17245) and (ABAYE_RS02955 or ABAYE_RS05085 or ABAYE_RS10550 or ABAYE_RS11580 or ABAYE_RS11650 or ABAYE_RS11685 or ABAYE_RS11945 or ABAYE_RS11950 or ABAYE_RS13155 or ABAYE_RS14225 or ABAYE_RS15890 or ABAYE_RS17245 or ABAYE_RS18685 or ABAYE_RS18690) and ABAYE_RS15425 and ABAYE_RS17250 | -